# squalene monooxygenase (squalene monooxygenase 1, SQE1, UniProt Q9SM02)

Organism: Arabidopsis thaliana
Cofactors: FAD
EC: 1.14.14.17

## Reactions catalysed
Squalene + Oxygen + [Reduced NADPH---hemoprotein reductase] => (S)-2,3-Epoxysqualene + Water + [Oxidized NADPH---hemoprotein reductase]
Squalene + Oxygen + NADPH => (S)-2,3-Epoxysqualene + Water + NADP

## Function
Squalene monooxygenase is an enzyme in the localized to the endoplasmic reticulum that catalyzes a reaction in the epoxysqualene biosynthesis pathway whereby squalene becomes 2,3-epoxisqualene. In Arabidopsis thaliana, squalene monooxygenase is encoded by several differentially expressed genes. It requires FAD as a cofactor.